ditrans,hexacis-Nonaprenyl diphosphate (cpd17568) in ModelSEED biochemistry

formula C45H74O7P2, charge -2; SMILES CC(C)=CCC/C(C)=C/CC/C(C)=C/CC/C(C)=C\CC/C(C)=C\CC/C(C)=C\CC/C(C)=C\CC/C(C)=C\CC/C(C)=C\COP(=O)([O-])OP(=O)([O-])O; InChIKey IVLBHBFTRNVIAP-HUIBRQQWSA-L

Synonyms: di-trans,poly-cis-nonaprenyl diphosphate; di-trans,poly-cis-Nonaprenyl diphosphate; nonaprenyl diphosphate; nonaprenyl pyrophosphate; nonaprenyl-PP

KEGG C17438; MetaCyc CPD-9453

Formed in:
- Isopentenyldiphosphate + ditrans,pentacis-Octaprenyl diphosphate => PPi + ditrans,hexacis-Nonaprenyl diphosphate (rxn14011, EC 2.5.1.-, 2.5.1.31)
- 6 Isopentenyldiphosphate + Farnesyldiphosphate => 6 PPi + ditrans,hexacis-Nonaprenyl diphosphate (rxn59731)
Consumed in:
- Isopentenyldiphosphate + ditrans,hexacis-Nonaprenyl diphosphate => PPi + all trans Decaprenyl diphosphate (rxn13957, EC 2.5.1.-, 2.5.1.31)